Exchange and demand reactions in Homo sapiens
Subsystem of Bordbar2011_TissueSpecific-Myocyte_MetablicNetwork (BioModels MODEL1111070002), a genome-scale metabolic model of Homo sapiens. It holds 43 reactions.

Boundary reactions, blood, leaves the system: Acetate; Acetoacetate; L-Alanine; L-Arginine; L-Asparagine; L-Aspartate; L-Carnitine; Creatinine; L-Cysteine; Ethanol; D-Fructose; D-Galactose; L-Glutamine; L-Glutamate; Glycine; Glycerol; Bicarbonate; D-Lactate; L-Lactate; D-Mannose; L-Proline; Pyruvate; L-Serine; L-Tyrosine.

Boundary reactions, blood, both ways: CO2; Fe2+; H+; H2O; Sodium; Ammonium; O2; Phosphate; Sulfite.

Boundary reactions, blood, enters the system: D-Glucose; L-Histidine; L-Isoleucine; L-Leucine; L-Lysine; L-Methionine; L-Phenylalanine; L-Threonine; L-Tryptophan; L-Valine.